Slaframine
KEGG compound C06185
Also called: (-)-Slaframine

Properties
  Formula: C10H18N2O2
  Exact mass: 198.1368
  Mol weight: 198.26

Reactions
  1-Indolizidinone <=> Slaframine (R08417)

Pathways
  Tropane, piperidine and pyridine alkaloid biosynthesis (map00960)
  Biosynthesis of alkaloids derived from ornithine, lysine and nicotinic acid (map01064)
  Biosynthesis of secondary metabolites (map01110)

Classification
  Phytochemical compounds > Alkaloids > Alkaloids derived from lysine > Indolizidine alkaloids
  Secondary metabolites in pathway maps [br08011.html] > Biosynthetic pathways and modules of secondary metabolites

Cross-references
  CAS: 20084-93-9
  PubChem: 8436
  KNApSAcK: C00002073
  NIKKAJI: J15.531D
